SynGO synapse annotation of Fxyd6
GO-CAM causal activity model. Organism: Mus musculus.
Rationale: FXYD6 is localized to presynaptic and postsynaptic membranes. FXYD6 is a poorly characterized member of the FXYD protein family with one transmembrane domain (See reference). In the present study it has been found to be specifically enriched in FASS-sorted, VGluT1Venus-containing synaptosomes. Subcellular fractionation revealed FXYD6 to be strongly enriched in the synaptic plasma membrane fraction (LP1B, Fig.6 B). Immunocytochemistry of cultured hippocampal neurons revealed a somatodendritic and axonal localization and punctate labelling in direct apposition to VGluT1 and PSD-95 immunoreactivity (Fig.6D). Pre-embedding immuno-gold labelling demonstrates localization of FXYD6 at presynaptic, axonal, and dendritic plasma membranes in the hippocampus and striatum (Fig.6E,F and Fig. S3D). Antibody: FXYD6 (1:2,000; Delprat et al, 2007): A polyclonal FXYD6 antibody directed against a C-terminal glu- tathione S-transferase fusion peptide of mouse FXYD6 (62- CSFNQKPRAPGDEEAQVENLITTNAAEPQKAEN) was pro- duced by Pascal Béguin. No KO-control.. Experimental description: Briefly, forebrains of one or two mice were homogenized...

Annotated activities:
1. activity of Fxyd6 [PMID 24413018]
   occurs in: presynaptic membrane (part of glutamatergic synapse (part of hippocampal formation)) [PMID 24413018]
2. activity of Fxyd6 [PMID 24413018]
   occurs in: presynaptic membrane (part of glutamatergic synapse (part of striatum)) [PMID 24413018]

Gene products: Fxyd6